Regulated entity: RCHY1
Type: protein
Organism: Homo sapiens
Identifier: Q96PM5
Protein name: RING finger and CHY zinc finger domain-containing protein 1

Curated causal relations that act on it:
1. Ub:E2 (complex: E2 conjugating enzyme, Ubiquitin) up-regulates the activity of RCHY1 by ubiquitination.
  Evidence (PMID 34199813; Homo sapiens): The ubiquitination process is mediated sequentially by three classes of enzymes consisting of a Ub-activating enzyme E1, a Ub-conjugating enzyme E2, and a Ub ligase E3. Ub is first activated by E1 in an adenosine 5′-triphosphate (ATP)-dependent manner t
2. CAMK2A (Calcium/calmodulin-dependent protein kinase type II subunit alpha) down-regulates RCHY1 by phosphorylation at Thr154 (ICLEDIHtSRVVAHV), Ser155 (CLEDIHTsRVVAHVL).
  Evidence (PMID 17568776; Homo sapiens): Phosphorylation of pirh2 by calmodulin-dependent kinase ii impairs its ability to ubiquitinate p53
3. CDK9 (Cyclin-dependent kinase 9) down-regulates RCHY1 by phosphorylation at Ser211 (VAQTPMPsEYQNMTV), Thr217 (PSEYQNMtVDILCND).
  Evidence (PMID 23603988; Homo sapiens): We showed that cdk9 phosphorylates pirh2 on ser-211 and thr-217 residues through their physical interaction. Phosphorylation of pirh2 renders it inactive and may contribute to p53-inhibition of transcriptional elongation of the hiv-1 ltr.